GABRB3: pathway-derived functional interactions
Reactome functional interaction network. Organism: Homo sapiens.

GABRB3 is acted on by [expression control] EP300.
GABRB3 is functionally linked, without direction, to [same complex, shared input] ERBB4, NPTN, NRG2.
GABRB3 is functionally linked, without direction, to [same complex] ARHGEF9, GABRA1, GABRA2, GABRA3, GABRA4, GABRA5, GABRA6, GABRG2, GABRG3, GABRQ.